MNXR135100: L-Asparagine:2-oxo-acid aminotransferase

Reaction: 2-oxosuccinamate (MNXM1091726) + Amino acid (MNXM735848) = L-asparagine (MNXM1107821) + 2-Oxo acid (MNXM730326)
Not balanced or not checked.
Compounds:
- 2-oxosuccinamate (MNXM1091726; chebi:57735), C4H4NO4, charge -1, SMILES NC(=O)CC(=O)C(=O)[O-]
- Amino acid (MNXM735848; seedM:cpd11612), C2H4NO2*, charge 0, SMILES [*]C([NH3+])C(=O)[O-]
- L-asparagine (MNXM1107821; chebi:58048), C4H8N2O3, charge 0, SMILES NC(=O)C[C@H]([NH3+])C(=O)[O-]
- 2-Oxo acid (MNXM730326; seedM:cpd11625), C2O3*, charge -1, SMILES [*]C(=O)C(=O)[O-]
EC numbers: 2.6.1.14 (asparagine--oxo-acid transaminase)

The same reaction in each source database:
- ModelSEED rxn05983 (L-Asparagine:2-oxo-acid aminotransferase): L-Asparagine + 2-Oxo acid = 2-Oxosuccinamate + Amino acid
